SC 560
Homo sapiens, Comparative Toxicogenomics Database, MeSH C115461

SC 560 results in decreased expression of mRNA:
- INSIG1, MAD2L1, MSX1, NRG1 (PMID 14633654)
- BIRC5 (PMID 17270149)
- CYP19A1 (PMID 15964185)

SC 560 results in decreased expression of protein:
- BIRC5, XIAP (PMID 16391822)
- MAD2L1, MSX1 (PMID 14633654)
- CCND1 (PMID 17270149)

SC 560 results in increased expression of mRNA:
- ATF3, CEBPB, GDF15 (PMID 14633654)
- TMSB4X (PMID 15292456)

SC 560 results in increased expression of protein:
- ATF3, CEBPB, GDF15 (PMID 14633654)
- TNFRSF10A (PMID 15572759)

SC 560 results in decreased activity of protein:
- CYP19A1 (PMID 15964185)
- PTGS1 (PMID 14633654)
- PTGS2 (PMID 19751497)

SC 560 results in increased activity of protein:
- CASP3, CASP7 (PMID 16391822)

Interactions in context:
- SC 560 inhibits the reaction [IL1B protein results in increased abundance of Dinoprostone] (PMID 19751497)
- SC 560 inhibits the reaction [Arachidonic Acid results in increased activity of PTGS1 protein] (PMID 19751497, 21163909)

Effects on cell and tissue processes:
- SC 560 results in increased apoptotic process, in Lung, Cell Line, Tumor (PMID 15572759)
